Relations between molecules in a Saccharomyces cerevisiae pathway from KEGG.
These relations were computed from reaction records, so a cited paper may support only one of the underlying steps.

- L-aspartic acid is consumed under control of GAD1.
- Pantoate is used to produce (R)-pantothenic acid, adenosine 5'-monophosphate.
- spermine is used to produce 3-Aminopropanal, hydrogen peroxide, spermidine.
- Each of L-glutamic acid, 3-Oxopropanoate is used to produce 2-oxoglutaric acid, beta-alanine.
- spermidine is used to produce 3-Aminopropanal, hydrogen peroxide, putrescine.
- beta-alanine is used to produce (R)-pantothenic acid, 3-Oxopropanoate, L-glutamic acid, adenosine 5'-monophosphate.
- Each of L-aspartic acid, 3-Aminopropanal is used to produce beta-alanine.
- 2-oxoglutaric acid is used to produce 3-Oxopropanoate, L-glutamic acid.
- GAD1 controls production of beta-alanine.
- Pantoate reacts with beta-alanine.
- L-glutamic acid reacts with 3-Oxopropanoate.
- beta-alanine reacts with 2-oxoglutaric acid.

Genes (1): GAD1
Small molecules (13): (R)-pantothenic acid; 2-oxoglutaric acid; 3-Aminopropanal; 3-Oxopropanoate; L-aspartic acid; L-glutamic acid; Pantoate; adenosine 5'-monophosphate; beta-alanine; hydrogen peroxide; putrescine; spermidine; spermine

Pathway: beta-Alanine metabolism
Linked maps: Alanine, aspartate and glutamate metabolism; Arginine and proline metabolism; Cyanoamino acid metabolism; Fatty acid biosynthesis; Pantothenate and CoA biosynthesis; Propanoate metabolism